uncharacterized protein
KEGG ortholog K09947

Functional classification
  KEGG Orthology (KO) > Not Included in Pathway or Brite > Poorly characterized > Function unknown

Genes in model organisms
  Pseudomonas aeruginosa PAO1: PA4373

Cross-references
  COG: COG3490
